5-OH-VPA (cpd16452) in ModelSEED biochemistry

formula C8H15O3, charge -1, mass 159.0; SMILES CCCC(CCCO)C(=O)[O-]; InChIKey ZIWBCJXKYKOLJK-UHFFFAOYSA-M

Synonyms: 2-n-Propyl-5-hydroxypentanoic acid; 5-Hydroxyvalproic acid

KEGG C16650

Formed in:
- NADPH + O2 + H+ + Valproic acid => H2O + NADP + 5-OH-VPA (rxn11853, EC 1.14.14.1)
Consumed in:
- 5-OH-VPA => 2-PGA (rxn11861)